One subsystem of OptFlux repository model iRsp1095, a genome-scale metabolic model of an organism that the file does not name: 11 reactions.

reaction | equation | compartment | EC | gene rule | PMID
ADP-glucose pyrophosphorylase | H + D-Glucose1-phosphate + ATP ⇌ Diphosphate + ADP-glucose | cytosol | - | - | -
bifunctional N-acetylglucosamine-1-phosphate uridyltransferase/glucosamine-1-phosphate acetyltransferase | alpha-D-Glucosamine1-phosphate + Acetyl-CoA → H + N-Acetyl-alpha-D-glucosamine1-phosphate + CoA | cytosol | - | - | -
bifunctional N-acetylglucosamine-1-phosphate uridyltransferase/glucosamine-1-phosphate acetyltransferase | H + UTP + N-Acetyl-alpha-D-glucosamine1-phosphate ⇌ Diphosphate + UDP-N-acetyl-D-glucosamine | cytosol | - | - | -
putative glycoside hydrolase | H2O + Chitobiose ⇌ 2 N-Acetyl-D-glucosamine | cytosol | - | - | -
N-acetylglucosamine kinase | N-Acetyl-D-glucosamine + ATP ⇌ H + N-Acetyl-D-glucosamine6-phosphate + ADP | cytosol | - | - | -
N-acetylglucosamine 6-phosphate deacetylase | H2O + N-Acetyl-D-glucosamine6-phosphate ⇌ Acetate + D-Glucosamine6-phosphate | cytosol | - | - | -
glucosamine--fructose-6-phosphate aminotransferase | L-Glutamine + D-Fructose6-phosphate ⇌ D-Glucosamine6-phosphate + L-Glutamate | cytosol | - | - | -
phosphoglucosamine mutase | alpha-D-Glucosamine1-phosphate ⇌ D-Glucosamine6-phosphate | cytosol | - | - | -
UDP-glucose pyrophosphorylase | H + D-Glucose1-phosphate + UTP ⇌ UDP-glucose + Diphosphate | cytosol | - | - | -
UDP-glucose 6-dehydrogenase | UDP-glucose + H2O + 2 NAD ⇌ 3 H + 2 NADH + UDP-glucuronate | cytosol | - | - | -
NAD-dependent epimerase/dehydratase | UDP-glucuronate ⇌ UDP-L-iduronate | cytosol | - | - | -

Subsystem: Amino sugar and nucleotide sugar metabolism